A compound

Properties:
Sequence: Tyr Ala Asp Ala Ile Phe Thr Asn Ser Tyr Arg Lys Val Leu Gly Gln Leu Ser Ala Arg Lys Leu Leu Gln Asp Ile Met Ser Arg-NH2
Type: Peptide
Organism: Homo sapiens

Classification:
Compounds with biological roles > Hormones and transmitters > Peptide hormones > Growth hormone-releasing hormone
Bioactive peptides > Hypothalamic hormones > Growth hormone-releasing hormone / Somatostatin

This compound is Growth hormone-releasing hormone (1-29).
KEGG compound C16085
Also called: Growth hormone-releasing factor (1-29); GHRH(1-29)

Cross-references:
PubChem: 47205395
NIKKAJI: J431.770J
